Nitric oxide reduction in Shigella flexneri serotype 5b (strain 8401)

Class: Nitrogen metabolism

Member: Anaerobic nitric oxide reductase transcription regulator NorR, gene norR (SFV_2796), UniProt Q0T1D4
  Function: Required for the expression of anaerobic nitric oxide (NO) reductase, acts as a transcriptional activator for at least the norVW operon. Activation also requires sigma-54.
  Evidence for the pathway: by sequence model
Member: Anaerobic nitric oxide reductase flavorubredoxin, gene norV (SFV_2795), UniProt Q0T1D5
  Cofactors: Fe cation, FMN
  Location: Cytoplasm
  Function: Anaerobic nitric oxide reductase; uses NADH to detoxify nitric oxide (NO), protecting several 4Fe-4S NO-sensitive enzymes. Has at least 2 reductase partners, only one of which (NorW, flavorubredoxin reductase) has been identified. NO probably binds to the di-iron center; electrons enter from the NorW at rubredoxin and are transferred sequentially to the FMN center and the di-iron center. Also able to function as an aerobic oxygen reductase.
  Evidence for the pathway: by sequence model
Member: Nitric oxide reductase FlRd-NAD(+) reductase, gene norW (SFV_2794), UniProt Q0T1D6, EC 1.18.1.-
  2 reduced [nitric oxide reductase rubredoxin domain] + NAD(+) + H(+) = 2 oxidized [nitric oxide reductase rubredoxin domain] + NADH [RHEA:42960]
  Cofactors: FAD
  Location: Cytoplasm
  Evidence for the pathway: by sequence model
